EC 2.5.1.88: trans,polycis-polyprenyl diphosphate synthase [(2Z,6E)-farnesyl diphosphate specific] (BRENDA)
Reaction: (2Z,6E)-farnesyl diphosphate + n isopentenyl diphosphate = n diphosphate + trans,polycis-polyprenyl diphosphate (n: 9-11)
Class: Transferases > Transferring alkyl or aryl groups, other than methyl groups > Transferring alkyl or aryl groups, other than methyl groups (only sub-subclass identified to date)
BRENDA pathways: dolichol and dolichyl phosphate biosynthesis
KEGG pathways: Biosynthesis of secondary metabolites; Terpenoid backbone biosynthesis

Protein in Thermobifida fusca: studied in [Ambo 2009]
Substrates and products in Thermobifida fusca: (2E,6E)-farnesyl diphosphate + n isopentenyl diphosphate -> n diphosphate + di-trans,poly-cis-polyprenyl diphosphate (about 35% of the activity with (2Z,6E)-farnesyl diphosphate as allylic substrate; product: broad product specificity with the major product being dodecaprenyl diphosphate. Synthesizes even C70 prenyl diphosphate as the maximum chain-length product) [Ambo 2009]; (2Z,6E)-farnesyl diphosphate + n isopentenyl diphosphate -> n diphosphate + trans,poly-cis-polyprenyl diphosphate (highest activity with (2Z,6E)-farnesyl diphosphate as allylic substrate; product: n = 9-11. Broad product specificity with the major product being dodecaprenyl diphosphate. Synthesizes even C70 prenyl diphosphate as the maximum chain-length product) [Ambo 2009]; geranyl diphosphate + n isopentenyl diphosphate -> n diphosphate + trans,poly-cis-polyprenyl diphosphate (about 5% of the activity with (2Z,6E)-farnesyl diphosphate as allylic substrate; product: broad product specificity with the major product being dodecaprenyl diphosphate. Synthesizes even C70 prenyl diphosphate as the maximum chain-length product) [Ambo 2009]; geranylgeranyl diphosphate + n isopentenyl diphosphate -> n diphosphate + tri-trans,poly-cis-polyprenyl diphosphate (about 30% of the activity with (2Z,6E)-farnesyl diphosphate as allylic substrate; product: broad product specificity with the major product being dodecaprenyl diphosphate. Synthesizes even C70 prenyl diphosphate as the maximum chain-length product) [Ambo 2009]; neryl diphosphate + n isopentenyl diphosphate -> n diphosphate + poly-cis-polyprenyl diphosphate (about 10% of the activity with (2Z,6E)-farnesyl diphosphate as allylic substrate; product: broad product specificity with the major product being dodecaprenyl diphosphate. Synthesizes even C70 prenyl diphosphate as the maximum chain-length product) [Ambo 2009]
pH optimum in Thermobifida fusca: 8 (assay at) [Ambo 2009]
Temperature optimum in Thermobifida fusca: 37 °C (assay at) [Ambo 2009]

References:
[Ambo 2009] Ambo, T.; Noike, M.; Kurokawa, H.; Koyama, T. Cloning and functional analysis of cis-prenyltransferase from Thermobifida fusca (2009), J. Biosci. Bioeng., 107, 620-622.